Pathway figure: Krüppel-like factor KLF10-mediated regulation of transforming growth factor (TGF)B signaling pathway in CD8+ and CD4+ T cells
Paper: Fine-tuning innate and adaptive immune responses: another KLFhanger. Focus on “Krüppel-like factor KLF10 regulates transforming growth factor receptor II expression and TGF-β signaling in CD8+ T lymphocytes”. Mark W. Feinberg. Am J Physiol Cell Physiol. 2015 Mar 1;308(5):C359-C361. PMC4346735, F1
Automatic matches of the figure's words to Homo sapiens gene names (unchecked): CD4, SMAD2, SMAD3, KLF10, FOXP3

Caption: Krüppel-like factor KLF10-mediated regulation of transforming growth factor (TGF)-β signaling pathway in CD8+ and CD4+ T cells. In response to ligand binding of active TGF-β1 to the TGF-β type II receptor (II), the type I receptor (I) is recruited and trans-phosphorylated. The activated type I receptor undergoes a conformation change that allows it to phosphorylate Smads (e.g., Smad2/3), which can hetero-oligermerize with a common Smad, Smad4 (not shown), to modulate transcriptional responses, often in association with other coactivators or corepressors. In CD8+ T cells (left), KLF10 binds to the TGF-βRII promoter, an effect that potentiates TGF-β signaling in response to T cell receptor (TCR) activation and maintains CD8+ T cell quiescence. In CD4+ T cells (right), KLF10 binds to both the TGF-β1 and Foxp3 promoters, effects that regulate CD4+CD25− T cell activation in response to TCR stimulation and the acquisition of T regulatory cell differentiation and suppressor function.
